A KEGG ortholog group

Pathways:
* Two-component system (map02020)
* Biofilm formation - Pseudomonas aeruginosa (map02025)

Functional classification:
* KEGG Orthology (KO) > Brite Hierarchies > Protein families: signaling and cellular processes > Two-component system
* Two-component system > Other families > SagS-HptB-HsbR (swarming activity and biofilm formation)

Name of this ortholog: two-component system, HptB-dependent secretion and biofilm response regulator
KEGG ortholog K20977
Symbol: hsbR

Genes in model organisms:
* Pseudomonas aeruginosa PAO1: PA3346

Cross-references:
* COG: COG0745 COG0784 COG2208

References:
* Hsu JL et al. Characterization of the histidine-containing phosphotransfer protein B-mediated multistep phosphorelay system in Pseudomonas aeruginosa PAO1. J Biol Chem 283:9933-44 (2008) doi:10.1074/jbc.M708836200
